ATP10A (ATPase, class V, type 10A)
Signalling relations curated in SPIKE. Organism: Homo sapiens.

- Upstream: ATM regulates (effect not stated) ATP10A by phosphorylation. Homolog of Mice gene Atp10a ID 11982 [Matsuoka 2007, PMID 17525332]